Reaction class: C1b-C1y:N1a+*+*-*+C1y+N1y:C1b-C1x; C1b-C5x:*-O5x:C1b+N1a-C1x+N1y; N1a-N1y:*+*-C1x+C1y:C1b-C5x
KEGG reaction class RC02192 (atom-type changes at the reaction centre, the different atoms and the matched atoms)

## Substrate-product pairs
  Cadaverine / Lupanine

## Reactions
  Cadaverine <=> Lupanine (R08421)
